Organism: Homo sapiens
Source: DisGeNet, disease

Members (8):
1. HBA2, HBB, IFNA2, JAK1, JAK2, MPL, SH2B3, TET2

Category: Polycythemia Vera